SynGO synapse annotation of Epb41l3
GO-CAM causal activity model. Organism: Rattus norvegicus.
Rationale: Figure 6: Immunolabeling of protein 4.1B (EPB41L3) with the synaptic markers PSD95 (DLG4, marker for PSD) and synapsin 1 (SYN1, marker for presynapse) at 4, 8 and 12 DIV. Co-localization with the postsynaptic marker was consistently higher than its presynaptic counterpart. A more specific subcellular localization cannot be annotated from the presented data although the functional assays imply localization at or near the postsynaptic specialization/PSD together, co-localizing with receptors.. Experimental description: M&M: "Medium density hippocampal cultures were prepared from embryonic day 19 Sprague Dawley rat pups as described (Brewer et al., 1993), with minimal modifications" uniprot accession for rat species selected for this annotation was closest to the reviewed mouse uniprot accession Q9WV92. antibody / targeting: "To generate shRNA to mouse 4.1B, the following sequence of 4.1B was subcloned into the pSuper vector (Brummelkamp et al., 2002): 5'- CGTGACCGGCTTCGAATAA -3." Nucleotide BLAST top-hits are all from gene EPB41L3, e.g. NM_001395724.

Annotated activities:
1. activity of Epb41l3 [cell-based assay, confocal microscopy, immunodetection assay: PMID 19796685]
   occurs in: postsynapse (part of glutamatergic synapse (part of hippocampal formation)) [PMID 19796685]

Gene products: Epb41l3